Reaction class: C1y-C1y:*-*:C1y+C1y+C4a-C1y+C1y+C4a
KEGG reaction class RC01647 (atom-type changes at the reaction centre, the different atoms and the matched atoms)

[Substrate-product pairs]
16-Epivellosimine / Vellosimine

[Reactions]
16-Epivellosimine <=> Vellosimine (R05826)

[Pathways]
Indole alkaloid biosynthesis (rn00901)
Biosynthesis of secondary metabolites (rn01110)
